Schematic model of miR-19b-mediated promotion of progression of breast cancer.Abbreviation: miR-19b, microRNA-19b
miR-19b serves as a prognostic biomarker of breast cancer and promotes tumor progression through PI3K/AKT signaling pathway. Chuansheng Li, et al. Onco Targets Ther. 2018;11:4087-4095. PMC6052917, Figure 5

Automatic matches of the figure's words to Homo sapiens gene names (unchecked): CCND1, AKT1, PIK3R3, PIK3R4, AKT2, PIK3R5, AKT3, PIK3CA, PIK3R6, PIK3CD, PIK3CG, PIK3CB
